PDZD4 (PDZ domain containing 4)
Signalling relations curated in SPIKE. Organism: Homo sapiens.

- Interacts with: GFI1B (IP) [PMID 16713569]